Regulon: yafQ regulon
Organism: Escherichia coli str. K-12 substr. MG1655
Source: Abasy Atlas
Regulator gene: b0225, ribosome-dependent mRNA interferase toxin YafQ

Activated targets (1):
- DinJ-YafQ: strong evidence
